Organism: Methylobacterium nodulans (strain LMG 21967 / CNCM I-2342 / ORS 2060)

Member: Cyclic pyranopterin monophosphate synthase, gene moaC (Mnod_5577), UniProt B8IPA1, EC 4.6.1.17
  (8S)-3',8-cyclo-7,8-dihydroguanosine 5'-triphosphate = cyclic pyranopterin phosphate + diphosphate [RHEA:49580]
  Evidence for the pathway: by sequence model

Pathway: molybdopterin biosynthesis (cofactor biosynthesis) in Methylobacterium nodulans (strain LMG 21967 / CNCM I-2342 / ORS 2060).
